Adonirubin (cpd14691) in ModelSEED biochemistry

formula C40H52O3, charge 0, mass 580.0; SMILES CC1=C(/C=C/C(C)=C/C=C/C(C)=C/C=C/C=C(C)/C=C/C=C(C)/C=C/C2=C(C)C(=O)[C@@H](O)CC2(C)C)C(C)(C)CCC1=O; InChIKey OOUTWVMJGMVRQF-NWYYEFBESA-N

Synonyms: 3'-hydroxy-4,4'-diketo-beta,beta-carotene; Phoenicoxanthin; phoenicoxanthin

KEGG C15967; MetaCyc CPD-7849

Formed in:
- 3-Hydroxyechinenone => Adonirubin (rxn07397)
- Canthaxanthin => Adonirubin (rxn07399, EC 1.14.13.-, 1.14.13.129)
- 3-Hydroxyechinenone => Adonirubin (rxn15691)
- O2 + Canthaxanthin + Donor-H2 <=> H2O + Adonirubin + Acceptor (rxn24671, EC 1.14.99.-)
- O2 + 3-hydroxy-4-keto-beta,beta-carotene + Donor-H2 <=> H2O + 2 H+ + Adonirubin + Acceptor (rxn24698, EC 1.14.99.-)
- NADH + O2 + H+ + Canthaxanthin => H2O + NAD + Adonirubin (rxn39822)
- 3,4',4'-trihydroxy-4-keto-beta,beta-carotene => H2O + Adonirubin (rxn42770)
- 2 O2 + 3-hydroxy-4-keto-beta,beta-carotene + 2 Donor-H2 <=> 3 H2O + Adonirubin + 2 Acceptor (rxn44881)
- O2 + 2 H+ + Canthaxanthin + 2 Reduced-ferredoxins <=> H2O + Adonirubin + 2 Oxidized-ferredoxins (rxn47510)
Consumed in:
- Adonirubin => Astaxanthin (rxn07403, EC 1.14.13.-, 1.14.13.129)
- O2 + Adonirubin + Donor-H2 <=> H2O + Acceptor + 3,3'-dihydroxy-4,4'-diketo-beta,beta-carotene (rxn24672, EC 1.14.99.-)
- NADH + O2 + H+ + Adonirubin => H2O + NAD + Astaxanthin (rxn39824)
- O2 + 2 H+ + Adonirubin + 2 Reduced-ferredoxins <=> H2O + 3,3'-dihydroxy-4,4'-diketo-beta,beta-carotene + 2 Oxidized-ferredoxins (rxn47698)